WP5262 (SBML model, repository wikipathways/SARS-CoV-2-WikiPathways)
Converted automatically from a diagram. The converter did not recognize some arrows, so a reaction below may stand for an inhibition or another kind of link.

Physiopathology of endothelial dysfunction in COVID-19 Figure 2 https://doi.org/10.3390/biomedicines10040812
[LINE:id14737] Curved connections are not supported. [INHIBITION:id14739] Interaction is not connected [ARROW:id14740] Interaction is not connected [ARROW:id14741] Interaction is not connected [ARROW:id14742] Interaction is not connected [LINE:id14738] Invalid interaction type. [LINE:id14737] Interaction edge is invalid (one end is not connected). [:d3faf] Shape can not be part of reaction. Tranforming to Unknown [:eff59] Shape can not be part of reaction. Tranforming to Unknown

Compartments: comp_0 (size 1); default (size 1)

Species
- E-selectin [default]: symbol species_0; initial 0; Ensembl ENSG00000007908
- P38 MAPK [default]: symbol species_1; initial 0
- P-selectin [default]: symbol species_2; initial 0; Ensembl ENSG00000174175
- RHOA [default]: symbol species_3; initial 0; Ensembl ENSG00000067560
- TMPRSS2 [default]: symbol species_4; initial 0; Ensembl ENSG00000184012
- angiotensin II [default]: symbol species_5; initial 0; CHEBI:58506
- ADAM17 [default]: symbol species_6; initial 0; Ensembl ENSG00000151694
- PSGL-1 [default]: symbol species_7; initial 0; Ensembl ENSG00000110876
- VCAM1 [default]: symbol species_8; initial 0; Ensembl ENSG00000162692
- ACE2 [default]: symbol species_9; initial 0; Ensembl ENSG00000130234
- ROCK1?? [default]: symbol species_10; initial 0; Ensembl ENSG00000067900
- Arginase activation [default]: symbol species_11; initial 0
- species_12 [default]: initial 0
- species_13 [comp_0]: initial 0
- angiotensin-(1-7) [default]: symbol species_14; initial 0; CHEBI:58922
- ICAM1 [default]: symbol species_15; initial 0; Ensembl ENSG00000090339
- f4c1d [default]: symbol species_16; initial 0
- TNF-a [default]: symbol species_17; initial 0; Ensembl ENSG00000228321
- GNA12 [default]: symbol species_18; initial 0; Ensembl ENSG00000146535

Reactions
1. id14743 (biochemical reaction): f4c1d [default] => PSGL-1 [default]
2. id14738: TNF-a [default] <=> ADAM17 [default]
3. id14736 (biochemical reaction): species_12 [default] => species_13 [comp_0]